Mitochondrial gene expression
Rattus norvegicus pathway, WikiPathways WP1301
This pathway was inferred from Homo sapiens pathway WP391(r29742)] with a 60% conversion rate.
Classified as: mitochondrial transcription pathway

Numerous nuclear-encoded genes co-ordinate the expression of genes encoded on the mitochondrial genome.

Steps of the pathway:
- PPRC1 -> Nrf1
- cAMP -> PKA (Prkar1b)
- PKA (Prkar1b) -> CREB1
- CREB1 -> Ppargc1a
- Ppargc1a -> Nrf1
- Ppargc1a -> GABPA
- Ppargc1a -> GABPB2
- Ppargc1a -> ESRRA
- Ppargc1b -> Nrf1
- Tfb1m is linked to Tfam
- Tfam is linked to Tfb2m
- Tfam is linked to Polrmt
- Ca²⁺ -> Camk4
- Ca²⁺ -> PPP3CA
- Camk4 -> CREB1
- PPP3CA -> Ppargc1a
- MYEF2 -> Ppargc1a

Also drawn, without a connecting line: Hcfc1; Mterfd1 (Mterf3); Sp1; cGMP

Gene products (20): Tfam, Hcfc1, Tfb1m, Tfb2m, Pprc1, Mterf3, Mterf1, Gabpa, Polrmt, Esrra, Nrf1, Gabpb2, Sp1, Ppargc1a, Ppargc1b, Myef2, Camk4, Creb1, Ppp3ca, Prkar1b

Small molecules: cGMP, cAMP, Ca²⁺

References:
- Scarpulla RC (2008) Transcriptional paradigms in mammalian mitochondrial biogenesis and function. Physiol Rev. PMID 18391175